Permethrin (part 1 of 5)
Rattus norvegicus, Comparative Toxicogenomics Database, MeSH D026023

Permethrin results in increased expression of mRNA:
- Bdnf, Copg2, Crh, Cxcl12, Dusp6, Dync1i1, Egr1, Erhl1, Fbxo22, Fos, Gna14, Gpd1, Igfbp3, Med10, Nr4a3, Pak1ip1, Polr2h, Prim2, Rassf5, Rimbp2, St6galnac5, Uap1, Wrnip1 (PMID 19017407)
- Mecp2, Pon1, Pon2, Snca, Tet1, Tet2, Tet3, Th (PMID 31175960)
- Bax, Casp3, Nfkb1 (PMID 34224971)
- Col1a1, Col3a1 (PMID 32911180)
- Cyp2b1, Cyp3a23-3a1 (PMID 11377398)
- Nfe2l2, Rela (PMID 23566817)
- Esr1 (PMID 24388911)
- Nr4a2 (PMID 28943456)
- S100g (PMID 15599112)
- Sod2 (PMID 29477483)

Permethrin results in increased expression of protein:
- Apob, Cd36, Il6, Tnf (PMID 32911180)
- Ccl5, Ifng, Il1b, Il2 (PMID 21616133)
- Crp, Tgfb1, Tnni3 (PMID 34224971)
- Fos, Jun (PMID 8856738)
- Cat (PMID 31175960)
- Gfap (PMID 11681848)
- Nr4a2 (PMID 23566817)
- Ptgs2 (PMID 31621018)
- Scn10a (PMID 24732443)

Permethrin results in decreased expression of protein:
- Got2, Mbp, Mdh2, Slc27a1, Tf, Ttr, Uba52 (PMID 26631339)
- Cat, Ldlr (PMID 32911180)
- Alb (PMID 21616133)
- Map2 (PMID 11681848)
- Nr4a2 (PMID 22056222)

Permethrin results in increased activity of protein:
- Cat, Sod1 (PMID 12965126)
- Ache (PMID 11248143)
- CKMB (PMID 34224971)
- Esr1 (PMID 20410157)
- Ggt1 (PMID 2902710)
- Mpo (PMID 19772857)
- Nr1i2 (PMID 19249324)

Permethrin results in decreased expression of mRNA:
- Ddc, Slc40a1 (PMID 19017407)
- Il6, Nfe2l2 (PMID 29477483)
- Nr4a2 (PMID 22056222)
- Rela (PMID 31175960)
- Star (PMID 31621018)
- Th (PMID 15461254)

Permethrin results in decreased activity of protein:
- Ache (PMID 7595515)
- Adcy1 (PMID 2957417)
- Cat (PMID 34224971)
- Cyp1a1 (PMID 20009351)
- Esr1 (PMID 20410157)
- Gpx1 (PMID 12965126)

Permethrin results in increased phosphorylation of protein:
- Mapk1, Mapk3 (PMID 31621018)

Permethrin affects the activity of protein:
- Abat (PMID 15189238)

Permethrin results in increased expression of mRNA alternative form:
- Camk1g (PMID 20143453)

Permethrin binds to protein:
- Esr1 (PMID 12396874)

Permethrin affects the expression of mRNA:
- Nr4a2 (PMID 23566817)

Permethrin results in decreased expression of:
- Nr4a2 (PMID 25048945)

Permethrin affects the expression of protein:
- Rela (PMID 23566817)

Interactions in context:
- [Permethrin co-treated with DEET] results in decreased methylation of ABCA1 gene (PMID 33148267)
- [Permethrin co-treated with DEET] results in increased methylation of ABCA16 gene (PMID 33148267)
- [Permethrin co-treated with DEET] results in increased methylation of ABCA6 gene (PMID 33148267)
- [Permethrin co-treated with DEET] results in decreased methylation of ABCB10 gene (PMID 33148267)
- [Permethrin co-treated with DEET] results in increased methylation of ABCB4 gene (PMID 33148267)
- [Permethrin co-treated with DEET] results in increased methylation of ABCB5 gene (PMID 33148267)
- [Permethrin co-treated with DEET] results in decreased methylation of ABCC4 gene (PMID 33148267)
- [Permethrin co-treated with DEET] results in increased methylation of ABL2 gene (PMID 33148267)
- [Permethrin co-treated with DEET] results in increased methylation of ABLIM2 gene (PMID 33148267)
- [Permethrin co-treated with DEET] results in increased methylation of ABLIM3 gene (PMID 33148267)
- [Permethrin co-treated with DEET] results in increased methylation of ACAP2 gene (PMID 33148267)
- [DEET co-treated with Permethrin] results in decreased activity of ACHE protein (PMID 11248143, 14713564)
- [DEET co-treated with Permethrin] results in increased activity of ACHE protein (PMID 14713564)
- [Malathion co-treated with Permethrin] results in decreased activity of ACHE protein (PMID 14713564)
- [Malathion co-treated with Permethrin] results in increased activity of ACHE protein (PMID 14713564)
- [Pyridostigmine Bromide co-treated with Permethrin co-treated with DEET] results in decreased activity of ACHE protein (PMID 11248143, 14751452)
- [Pyridostigmine Bromide co-treated with Permethrin co-treated with DEET] results in increased activity of ACHE protein (PMID 14751452)
- [Pyridostigmine Bromide co-treated with Permethrin] results in decreased activity of ACHE protein (PMID 11248143)
- [Pyridostigmine Bromide co-treated with Permethrin] results in increased activity of ACHE protein (PMID 14751452)
- [Permethrin co-treated with DEET] results in decreased methylation of ACTR2 gene (PMID 33148267)
- [Permethrin co-treated with DEET] results in decreased methylation of ACVR1 gene (PMID 33148267)
- [Permethrin co-treated with DEET] results in decreased methylation of ADAM10 gene (PMID 33148267)
- [Permethrin co-treated with DEET] results in decreased methylation of ADAM12 gene (PMID 33148267)
- [Permethrin co-treated with DEET] results in decreased methylation of ADAM32 gene (PMID 33148267)
- [Permethrin co-treated with DEET] results in decreased methylation of ADAM3A gene (PMID 33148267)
- [Permethrin co-treated with DEET] results in decreased methylation of ADAM9 gene (PMID 33148267)
- [Permethrin co-treated with DEET] results in decreased methylation of ADAMTS17 gene (PMID 33148267)
- [Permethrin co-treated with DEET] results in increased methylation of ADAMTSL3 gene (PMID 33148267)
- [Permethrin co-treated with DEET] results in increased methylation of ADARB1 gene (PMID 33148267)
- [Permethrin co-treated with DEET] results in increased methylation of ADCY1 gene (PMID 33148267)
- [Permethrin co-treated with DEET] results in decreased methylation of ADGRA3 gene (PMID 33148267)
- [Permethrin co-treated with DEET] results in decreased methylation of ADGRB2 gene (PMID 33148267)
- [Permethrin co-treated with DEET] results in increased methylation of ADGRB3 gene (PMID 33148267)
- [Permethrin co-treated with DEET] results in decreased methylation of ADGRD1 gene (PMID 33148267)
- [Permethrin co-treated with DEET] results in decreased methylation of ADGRF5 gene (PMID 33148267)
- [Permethrin co-treated with DEET] results in increased methylation of ADGRL3 gene (PMID 33148267)
- [Permethrin co-treated with DEET] results in decreased methylation of ADK gene (PMID 33148267)
- [Permethrin co-treated with DEET] results in decreased methylation of ADPGK gene (PMID 33148267)
- [Permethrin co-treated with DEET] results in decreased methylation of AFF1 gene (PMID 33148267)
- [Permethrin co-treated with DEET] results in increased methylation of AFF3 gene (PMID 33148267)
- [Permethrin co-treated with DEET] results in decreased methylation of AGGF1 gene (PMID 33148267)
- [Permethrin co-treated with DEET] results in decreased methylation of AGO2 gene (PMID 33148267)
- [Permethrin co-treated with DEET] results in decreased methylation of AGTR1B gene (PMID 33148267)
- [Permethrin co-treated with DEET] results in decreased methylation of AHCYL2 gene (PMID 33148267)
- [Permethrin co-treated with DEET] results in decreased methylation of AIG1 gene (PMID 33148267)
- [Permethrin co-treated with DEET] results in increased methylation of AK8 gene (PMID 33148267)
- [Permethrin co-treated with DEET] results in decreased methylation of AK9 gene (PMID 33148267)
- [Permethrin co-treated with DEET] results in decreased methylation of AKAP6 gene (PMID 33148267)
- [Permethrin co-treated with DEET] results in decreased methylation of AKAP9 gene (PMID 33148267)
- [Permethrin co-treated with DEET] results in decreased methylation of AKT2 gene (PMID 33148267)
- [Permethrin co-treated with DEET] results in decreased methylation of ALDH2 gene (PMID 33148267)
- [Pyridostigmine Bromide co-treated with DEET co-treated with Permethrin] results in increased expression of ALS2 mRNA (PMID 28659758)
- [Permethrin co-treated with DEET] results in decreased methylation of AMFR gene (PMID 33148267)
- [Permethrin co-treated with DEET] results in increased methylation of ANGPT1 gene (PMID 33148267)
- [Permethrin co-treated with DEET] results in decreased methylation of ANK2 gene (PMID 33148267)
- [Permethrin co-treated with DEET] results in decreased methylation of ANKRD12 gene (PMID 33148267)
- [Permethrin co-treated with DEET] results in decreased methylation of ANKRD13A gene (PMID 33148267)
- [Permethrin co-treated with DEET] results in increased methylation of ANKS1B gene (PMID 33148267)
- [Permethrin co-treated with DEET] results in increased methylation of ANLN gene (PMID 33148267)
- [Permethrin co-treated with DEET] results in decreased methylation of ANO10 gene (PMID 33148267)
- [Permethrin co-treated with DEET] results in increased methylation of ANXA11 gene (PMID 33148267)
- [Permethrin co-treated with DEET] results in decreased methylation of ANXA13 gene (PMID 33148267)
- [Permethrin co-treated with DEET] results in decreased methylation of AOPEP gene (PMID 33148267)
- [Permethrin co-treated with DEET] results in decreased methylation of AP1S3 gene (PMID 33148267)
- [Pyridostigmine Bromide co-treated with DEET co-treated with Permethrin] results in increased expression of APC mRNA (PMID 28659758)
- [Permethrin co-treated with DEET] results in increased methylation of APCDD1L gene (PMID 33148267)
- [Pyridostigmine Bromide co-treated with DEET co-treated with Permethrin] results in increased expression of APOE mRNA (PMID 28659758)
- [Permethrin co-treated with DEET] affects the methylation of APOH gene (PMID 33148267)
- [Permethrin co-treated with DEET] results in decreased methylation of APP gene (PMID 33148267)
- [Permethrin co-treated with DEET] results in increased methylation of ARCN1 gene (PMID 33148267)
- [Permethrin co-treated with DEET] results in decreased methylation of ARHGAP21 gene (PMID 33148267)
- [Permethrin co-treated with DEET] results in decreased methylation of ARHGAP23 gene (PMID 33148267)
- [Permethrin co-treated with DEET] results in decreased methylation of ARHGAP26 gene (PMID 33148267)
- [Permethrin co-treated with DEET] results in decreased methylation of ARHGEF11 gene (PMID 33148267)
- [Permethrin co-treated with DEET] results in decreased methylation of ARHGEF12 gene (PMID 33148267)
- [Permethrin co-treated with DEET] results in decreased methylation of ARHGEF16 gene (PMID 33148267)
- [Permethrin co-treated with DEET] results in decreased methylation of ARL15 gene (PMID 33148267)
- [Permethrin co-treated with DEET] results in decreased methylation of ARPC2 gene (PMID 33148267)
- [Permethrin co-treated with DEET] results in increased methylation of ARSB gene (PMID 33148267)
- [Permethrin co-treated with DEET] results in increased methylation of ART2B gene (PMID 33148267)
- [Permethrin co-treated with DEET] results in decreased methylation of ASB4 gene (PMID 33148267)
- [Permethrin co-treated with DEET] results in decreased methylation of ASCL2 gene (PMID 33148267)
- [Permethrin co-treated with DEET] results in increased methylation of ATAD2 gene (PMID 33148267)
- [Permethrin co-treated with DEET] results in decreased methylation of ATG10 gene (PMID 33148267)
- [Permethrin co-treated with DEET] results in increased methylation of ATG7 gene (PMID 33148267)
- [Permethrin co-treated with DEET] results in increased methylation of ATP10B gene (PMID 33148267)
- [Permethrin co-treated with DEET] results in decreased methylation of ATP11C gene (PMID 33148267)
- [Permethrin co-treated with DEET] results in decreased methylation of ATP23 gene (PMID 33148267)
- [Pyridostigmine Bromide co-treated with DEET co-treated with Permethrin] results in increased expression of ATP5F1A mRNA (PMID 28659758)
- [Pyridostigmine Bromide co-treated with DEET co-treated with Permethrin] results in increased expression of ATP5F1B mRNA (PMID 28659758)
- [Pyridostigmine Bromide co-treated with DEET co-treated with Permethrin] results in increased expression of ATP6AP1 mRNA (PMID 28659758)
- [Permethrin co-treated with DEET] results in decreased methylation of ATP6V0A2 gene (PMID 33148267)
- [Pyridostigmine Bromide co-treated with DEET co-treated with Permethrin] results in increased expression of ATP6V0A2 mRNA (PMID 28659758)
- [Permethrin co-treated with DEET] results in increased methylation of ATP6V1E2 gene (PMID 33148267)
- [Permethrin co-treated with DEET] affects the methylation of ATXN1 gene (PMID 33148267)
- [Permethrin co-treated with DEET] results in decreased methylation of AUH gene (PMID 33148267)
- [Permethrin co-treated with DEET] results in decreased methylation of AUTS2 gene (PMID 33148267)
- [Permethrin co-treated with DEET] results in decreased methylation of AXL gene (PMID 33148267)
- [Permethrin co-treated with DEET] results in decreased methylation of BABAM2 gene (PMID 33148267)
- Dietary Fats promotes the reaction [Permethrin results in increased expression of BAX mRNA] (PMID 34224971)
- [Pyridostigmine Bromide co-treated with DEET co-treated with Permethrin] results in increased expression of BAX protein (PMID 12587291)
- [Permethrin co-treated with DEET] results in increased methylation of BAZ1A gene (PMID 33148267)
- [Pyridostigmine Bromide co-treated with Permethrin] results in increased activity of BCHE protein (PMID 14751452)
- [Permethrin co-treated with DEET] results in increased methylation of BCL2 gene (PMID 33148267)
- [Pyridostigmine Bromide co-treated with DEET co-treated with Permethrin] results in increased expression of BCL6 mRNA (PMID 28659758)
- [Permethrin co-treated with DEET] results in increased methylation of BET1 gene (PMID 33148267)
- [Permethrin co-treated with DEET] results in increased methylation of BHLHE23 gene (PMID 33148267)
- [Permethrin co-treated with DEET] results in decreased methylation of BICC1 gene (PMID 33148267)
- [Permethrin co-treated with DEET] results in increased methylation of BID gene (PMID 33148267)
- [Permethrin co-treated with DEET] results in decreased methylation of BIK gene (PMID 33148267)
- [Permethrin co-treated with DEET] results in decreased methylation of BLOC1S4 gene (PMID 33148267)
- [Permethrin co-treated with DEET] results in decreased methylation of BLVRA gene (PMID 33148267)
- [Permethrin co-treated with DEET] results in decreased methylation of BPHL gene (PMID 33148267)
- [Permethrin co-treated with DEET] results in increased methylation of BRINP3 gene (PMID 33148267)
- [Permethrin co-treated with DEET] results in decreased methylation of BRPF3 gene (PMID 33148267)
- [Permethrin co-treated with DEET] results in decreased methylation of BTBD9 gene (PMID 33148267)
- [Permethrin co-treated with DEET] results in increased methylation of BTG2 gene (PMID 33148267)
- [Permethrin co-treated with DEET] results in decreased methylation of BTN2A2 gene (PMID 33148267)
- [Permethrin co-treated with DEET] results in decreased methylation of C10H5ORF47 gene (PMID 33148267)
- [Permethrin co-treated with DEET] results in decreased methylation of C11H21ORF91 gene (PMID 33148267)
- [Permethrin co-treated with DEET] results in increased methylation of C2CD2 gene (PMID 33148267)
- [Permethrin co-treated with DEET] results in decreased methylation of C8A gene (PMID 33148267)
- [Permethrin co-treated with DEET] results in decreased methylation of CA12 gene (PMID 33148267)
- [Permethrin co-treated with DEET] results in increased methylation of CAB39L gene (PMID 33148267)
- [Permethrin co-treated with DEET] affects the methylation of CABCOCO1 gene (PMID 33148267)
- [Permethrin co-treated with DEET] results in decreased methylation of CABIN1 gene (PMID 33148267)
- [Permethrin co-treated with DEET] results in decreased methylation of CABLES1 gene (PMID 33148267)
- [Permethrin co-treated with DEET] affects the methylation of CACNA1A gene (PMID 33148267)
- [Permethrin co-treated with DEET] results in increased methylation of CACNA1E gene (PMID 33148267)
- [Permethrin co-treated with DEET] results in decreased methylation of CACNA1G gene (PMID 33148267)
- [Permethrin co-treated with DEET] results in increased methylation of CACNA2D2 gene (PMID 33148267)
- [Permethrin co-treated with DEET] results in increased methylation of CACNA2D3 gene (PMID 33148267)
- [Permethrin co-treated with DEET] results in increased methylation of CACNG2 gene (PMID 33148267)
- [Permethrin co-treated with DEET] results in decreased methylation of CACYBP gene (PMID 33148267)
- [Permethrin co-treated with DEET] results in increased methylation of CADPS gene (PMID 33148267)
- [Permethrin co-treated with DEET] results in decreased methylation of CADPS2 gene (PMID 33148267)
- [Permethrin co-treated with DEET] results in increased methylation of CALN1 gene (PMID 33148267)
- [Permethrin co-treated with DEET] results in decreased methylation of CAMK1D gene (PMID 33148267)
- [Permethrin co-treated with DEET] results in decreased methylation of CAMKMT gene (PMID 33148267)
- [Permethrin co-treated with DEET] results in decreased methylation of CAMTA1 gene (PMID 33148267)
- [Permethrin co-treated with DEET] affects the methylation of CAPN9 gene (PMID 33148267)
- [Permethrin co-treated with DEET] results in decreased methylation of CAR10 gene (PMID 33148267)
- Dietary Fats promotes the reaction [Permethrin results in increased expression of CASP3 mRNA] (PMID 34224971)
- [Permethrin co-treated with DEET] results in increased methylation of CASQ2 gene (PMID 33148267)
- [Permethrin co-treated with DEET] results in increased methylation of CASTOR2 gene (PMID 33148267)
- Dietary Fats promotes the reaction [Permethrin results in decreased activity of CAT protein] (PMID 34224971)
- Permethrin promotes the reaction [Dietary Fats results in decreased activity of CAT protein] (PMID 34224971)
- [Propoxur co-treated with Permethrin] results in increased activity of CAT protein (PMID 28456543)
- [Pyridostigmine Bromide co-treated with DEET co-treated with Permethrin] results in increased expression of CAT mRNA (PMID 28659758)
- [Permethrin co-treated with DEET] results in increased methylation of CAV2 gene (PMID 33148267)
- [Permethrin co-treated with DEET] results in increased methylation of CBLN4 gene (PMID 33148267)
- [Permethrin co-treated with DEET] results in decreased methylation of CCDC186 gene (PMID 33148267)
- [Permethrin co-treated with DEET] results in increased methylation of CCDC190 gene (PMID 33148267)
- [Permethrin co-treated with DEET] results in increased methylation of CCDC81 gene (PMID 33148267)
- [Permethrin co-treated with DEET] results in increased methylation of CCL22 gene (PMID 33148267)
- [Pyridostigmine Bromide co-treated with DEET co-treated with Permethrin] results in increased expression of and results in increased secretion of CCL3 protein (PMID 28659758)
- [Pyridostigmine Bromide co-treated with DEET co-treated with Permethrin] results in increased expression of CCS mRNA (PMID 28659758)
- [Permethrin co-treated with DEET] results in decreased methylation of CCSER2 gene (PMID 33148267)
- [Permethrin co-treated with DEET] results in increased methylation of CD109 gene (PMID 33148267)
- [Permethrin co-treated with DEET] results in increased methylation of CD200R1 gene (PMID 33148267)
- [Permethrin co-treated with DEET] results in increased methylation of CD276 gene (PMID 33148267)
- [Permethrin co-treated with DEET] results in increased methylation of CD300C2L1 gene (PMID 33148267)
- [Permethrin co-treated with DEET] results in decreased methylation of CD300E gene (PMID 33148267)
- [Permethrin co-treated with DEET] results in increased methylation of CDC42EP4 gene (PMID 33148267)
- [Permethrin co-treated with DEET] affects the methylation of CDH13 gene (PMID 33148267)
- [Permethrin co-treated with DEET] results in decreased methylation of CDH2 gene (PMID 33148267)
- [Permethrin co-treated with DEET] results in increased methylation of CDH4 gene (PMID 33148267)
- [Permethrin co-treated with DEET] results in increased methylation of CDH6 gene (PMID 33148267)
- [Permethrin co-treated with DEET] results in decreased methylation of CDK11B gene (PMID 33148267)
- [Permethrin co-treated with DEET] results in increased methylation of CDK14 gene (PMID 33148267)
- [Permethrin co-treated with DEET] results in decreased methylation of CDK5RAP1 gene (PMID 33148267)
- [Permethrin co-treated with DEET] results in increased methylation of CDKAL1 gene (PMID 33148267)
- [Permethrin co-treated with DEET] results in increased methylation of CDYL gene (PMID 33148267)
- [Permethrin co-treated with DEET] results in increased methylation of CENPE gene (PMID 33148267)
- [Permethrin co-treated with DEET] results in decreased methylation of CENPN gene (PMID 33148267)
- [Permethrin co-treated with DEET] results in decreased methylation of CEP135 gene (PMID 33148267)
- [Permethrin co-treated with DEET] results in increased methylation of CEP55 gene (PMID 33148267)
- [Permethrin co-treated with DEET] results in decreased methylation of CERK gene (PMID 33148267)
- [Permethrin co-treated with DEET] results in decreased methylation of CERS6 gene (PMID 33148267)
- [Permethrin co-treated with DEET] results in decreased methylation of CERT1 gene (PMID 33148267)
- CES1 protein results in increased hydrolysis of Permethrin (PMID 16387282)
- CES2 protein results in increased hydrolysis of Permethrin (PMID 16387282)
- [Permethrin co-treated with DEET] results in decreased methylation of CFAP251 gene (PMID 33148267)
- [Permethrin co-treated with DEET] results in decreased methylation of CFAP418 gene (PMID 33148267)
- [Permethrin co-treated with DEET] results in decreased methylation of CFAP43 gene (PMID 33148267)
- [Permethrin co-treated with DEET] results in decreased methylation of CFAP57 gene (PMID 33148267)
- [Permethrin co-treated with DEET] results in increased methylation of CFAP58 gene (PMID 33148267)
- [Permethrin co-treated with DEET] results in decreased methylation of CFAP77 gene (PMID 33148267)
- [Permethrin co-treated with DEET] results in decreased methylation of CGGBP1 gene (PMID 33148267)
- [Pyridostigmine Bromide co-treated with Permethrin co-treated with DEET] results in increased activity of CHAT protein (PMID 11248143)
- [Permethrin co-treated with DEET] affects the methylation of CHD7 gene (PMID 33148267)
- [Permethrin co-treated with DEET] results in increased methylation of CHMP4C gene (PMID 33148267)
- [Permethrin co-treated with DEET] results in decreased methylation of CHN2 gene (PMID 33148267)
- Permethrin promotes the reaction [AFDX 384 binds to CHRM2 protein] (PMID 11248143)
- [Pyridostigmine Bromide co-treated with Permethrin co-treated with DEET] promotes the reaction [AFDX 384 binds to CHRM2 protein] (PMID 14751452)
- [Pyridostigmine Bromide co-treated with Permethrin] promotes the reaction [AFDX 384 binds to CHRM2 protein] (PMID 14751452)
- [Permethrin co-treated with DEET] results in decreased methylation of CHST10 gene (PMID 33148267)
- [Permethrin co-treated with DEET] results in decreased methylation of CHST11 gene (PMID 33148267)
- [Permethrin co-treated with DEET] results in decreased methylation of CIB4 gene (PMID 33148267)
- [Permethrin co-treated with DEET] results in increased methylation of CIDEA gene (PMID 33148267)
- [Permethrin co-treated with DEET] results in decreased methylation of CINP gene (PMID 33148267)
- [Permethrin co-treated with DEET] results in decreased methylation of CIT gene (PMID 33148267)
- [Permethrin co-treated with DEET] results in increased methylation of CKAP5 gene (PMID 33148267)
- Dietary Fats promotes the reaction [Permethrin results in increased activity of CKMB protein] (PMID 34224971)
- Permethrin promotes the reaction [Dietary Fats results in increased activity of CKMB protein] (PMID 34224971)
- [Permethrin co-treated with DEET] results in increased methylation of CLDN10 gene (PMID 33148267)
- [Permethrin co-treated with DEET] results in increased methylation of CLDN2 gene (PMID 33148267)
- [Permethrin co-treated with DEET] results in decreased methylation of CLIC2 gene (PMID 33148267)
- [Permethrin co-treated with DEET] results in increased methylation of CLIC5 gene (PMID 33148267)
- [Permethrin co-treated with DEET] results in decreased methylation of CLINT1 gene (PMID 33148267)
- [Permethrin co-treated with DEET] results in decreased methylation of CLMP gene (PMID 33148267)
- [Permethrin co-treated with DEET] results in decreased methylation of CLSPN gene (PMID 33148267)
- [Permethrin co-treated with DEET] results in increased methylation of CLVS1 gene (PMID 33148267)
- [Permethrin co-treated with DEET] results in decreased methylation of CMIP gene (PMID 33148267)
- [Permethrin co-treated with DEET] results in decreased methylation of CMYA5 gene (PMID 33148267)
- [Permethrin co-treated with DEET] results in decreased methylation of CNIH3 gene (PMID 33148267)
- [Permethrin co-treated with DEET] results in decreased methylation of CNPY1 gene (PMID 33148267)
- [Permethrin co-treated with DEET] results in increased methylation of CNTN5 gene (PMID 33148267)
- [Permethrin co-treated with DEET] results in increased methylation of COBLL1 gene (PMID 33148267)
- [Permethrin co-treated with DEET] results in increased methylation of COL12A1 gene (PMID 33148267)
- [Permethrin co-treated with DEET] results in increased methylation of COL18A1 gene (PMID 33148267)
- [Permethrin co-treated with DEET] results in decreased methylation of COL24A1 gene (PMID 33148267)
- [Permethrin co-treated with DEET] results in increased methylation of COL4A2 gene (PMID 33148267)
- [Permethrin co-treated with DEET] results in decreased methylation of COL5A1 gene (PMID 33148267)
- [Permethrin co-treated with DEET] results in increased methylation of COL6A5 gene (PMID 33148267)
- [Permethrin co-treated with DEET] results in decreased methylation of COPB1 gene (PMID 33148267)
- [Pyridostigmine Bromide co-treated with DEET co-treated with Permethrin] results in increased expression of COX5B mRNA (PMID 28659758)
- [Pyridostigmine Bromide co-treated with DEET co-treated with Permethrin] results in increased expression of COX6A1 mRNA (PMID 28659758)
- [Pyridostigmine Bromide co-treated with DEET co-treated with Permethrin] results in increased expression of COX7A2L mRNA (PMID 28659758)
- [Permethrin co-treated with DEET] results in decreased methylation of COX7B2 gene (PMID 33148267)
- [Permethrin co-treated with DEET] results in decreased methylation of CPA4 gene (PMID 33148267)
- [Permethrin co-treated with DEET] results in increased methylation of CPNE4 gene (PMID 33148267)
- [Permethrin co-treated with DEET] results in decreased methylation of CRHR1 gene (PMID 33148267)
- [Permethrin co-treated with DEET] results in decreased methylation of CRIM1 gene (PMID 33148267)
- [Permethrin co-treated with DEET] results in decreased methylation of CROCC gene (PMID 33148267)
- Dietary Fats promotes the reaction [Permethrin results in increased expression of CRP protein] (PMID 34224971)
- [Permethrin co-treated with DEET] results in increased methylation of CRPPA gene (PMID 33148267)
- [Permethrin co-treated with DEET] results in decreased methylation of CRYL1 gene (PMID 33148267)
- [Permethrin co-treated with DEET] results in decreased methylation of CSAD gene (PMID 33148267)
- [Pyridostigmine Bromide co-treated with DEET co-treated with Permethrin] results in increased expression of CSF2 mRNA (PMID 28659758)
- [Permethrin co-treated with DEET] results in decreased methylation of CSMD2 gene (PMID 33148267)
